Pathway figure: Putting human Tid-1 in context: an insight into its role in the cell and in different disease states
Paper: Putting human Tid-1 in context: an insight into its role in the cell and in different disease states. Sagarika Banerjee, et al. Cell Commun Signal. 2022;20:109. PMC9297570, F5
Text mining of the figure suggests these Homo sapiens genes: EGFR, ERBB2, IMPACT

Caption: hTid-1 in the regulation of cancers. A In Head and Neck Squamous Cell Carcinoma cells, hTid-1 Interacts with Galectin-7, causing the attachment of poly-ubiquitin chains to Galectin-7 and its subsequent degradation via the proteasomal pathway. B In Non-Small Cell Lung Cancer cells, hTid-1S increases the mitochondrial import of EGFR which increases the migration and invasiveness of these cells, while hTid-1L causes the attachment of poly-ubiquitin chains to EGFR and its subsequent degradation via the proteasomal pathway. C In breast cancer cells, hTid-1L causes the attachment of poly-ubiquitin chains to ErBb2 and its subsequent degradation via the proteasomal pathway. D In Colorectal cancer cells, increased expression of hTid-1L and Hsp70 enhances the metastasis of these cells. E In Gliomas, increased expression of hTid-1L stops cell growth, while increased expression of hTid-1S has been observed to inhibit cell proliferation, causing apoptosis of SF767 cells and growth arrest of U373 and U87 cells
